Ak2 (MGI:MGI:87978)
GO-CAM causal activity model. Organism: Mus musculus.

Other statements:
- Ak2 (located in mitochondrial inner membrane) [PMID 12865426]
- Ak2 (located in mitochondrion (part of brain)) [PMID 14651853]
- Ak2 (located in mitochondrion (part of heart)) [PMID 14651853]
- Ak2 (located in mitochondrion (part of liver)) [PMID 14651853]
- Ak2 (located in mitochondrion (part of metanephros)) [PMID 14651853]
- Ak2 (located in mitochondrion) [PMID 18614015]
- Ak2 (located in sperm flagellum (part of sperm)) [PMID 16790685]
- Ak2 (located in sperm mitochondrial sheath (part of sperm)) [PMID 16790685]